Thiamine diphosphate biosynthesis in Streptococcus pyogenes serotype M3 (strain SSI-1)

Class: Cofactor biosynthesis

Member: Probable tRNA sulfurtransferase, gene thiI (SPs1304), UniProt P0DF95, EC 2.8.1.4
  [ThiI sulfur-carrier protein]-S-sulfanyl-L-cysteine + a uridine in tRNA + 2 reduced [2Fe-2S]-[ferredoxin] + ATP + H(+) = [ThiI sulfur-carrier protein]-L-cysteine + a 4-thiouridine in tRNA + 2 oxidized [2Fe-2S]-[ferredoxin] + AMP + diphosphate [RHEA:24176]
  [ThiS sulfur-carrier protein]-C-terminal Gly-Gly-AMP + S-sulfanyl-L-cysteinyl-[cysteine desulfurase] + AH2 = [ThiS sulfur-carrier protein]-C-terminal-Gly-aminoethanethioate + L-cysteinyl-[cysteine desulfurase] + A + AMP + 2 H(+) [RHEA:43340]
  Location: Cytoplasm
  Function: Catalyzes the ATP-dependent transfer of a sulfur to tRNA to produce 4-thiouridine in position 8 of tRNAs, which functions as a near-UV photosensor. Also catalyzes the transfer of sulfur to the sulfur carrier protein ThiS, forming ThiS-thiocarboxylate. This is a step in the synthesis of thiazole, in the thiamine biosynthesis pathway. The sulfur is donated as persulfide by IscS.
  Evidence for the pathway: by sequence model
